SynGO synapse annotation of Ap2b1
Organism: Mus musculus
Type: Gene Ontology causal activity model
Rationale: The Table.S12 (tab 'other fractions') shows AP2B1 in multiple fractions. The maximum amount was found in the SJ fractions which is a 'synaptic junction' fraction. Term 'synapse' was selected accordingly.. Experimental description: "juvenile mouse hippocampus"

Annotated activities:
1. activity of Ap2b1 [cell fractionation, mass spectrometry: PMID 25211037]
   occurs in: synapse (part of hippocampal formation) [PMID 25211037]

Gene products: Ap2b1